Organism: Bacillus subtilis 168
Source: SubtiWiki functional category

Genes and their functions:
- comA (BSU_31680): regulation of genetic competence and quorum sensing
   product: two-component system response regulator
   EC: 4.4.1.19
   effectors: phosphorylation activates DNA binding; DNA-binding activity of ComA is inhibited by rapC [PMID 12950917], rapD [PMID 17227471], rapF [PMID 15968044, 22215984], rapH [PMID 17581123] and rapK [PMID 16816200]
   modification: phosphorylated by comP on an Asp residue
   localization: cytoplasm (according to Swiss-Prot)
- comP (BSU_31690): regulation of genetic competence and quorum sensing
   product: two-component sensor kinase
   reaction: autophosphorylation; phosphorylation of comA when bound to comX; ATP + protein L-histidine => ADP + protein N-phospho-L-histidine (according to UniProt)
   effectors: comX (extracellular)
   modification: autophosphorylation on a His residue
   localization: cell membrane [PMID 18763711]
- comQ (BSU_31710): regulation of quorum sensing
   product: prenyltransferase
   reaction: prenylation of comX on W-53 [PMID 22878193]
   localization: cell membrane (according to UniProt)
- comX (BSU_31700): Quorum sensing
   product: competence pheromone precursor
   modification: is synthesized as an inactive precursor, cleaved, and modified (prenylated) on W53 by comQ prior to excretion [PMID 28326143, 22878193]; ComX is degraded by subtilisin [PMID 29449835]
   localization: secreted (according to Swiss-Prot)
- luxS (BSU_30670): methionine salvage
   product: S-ribosylhomocysteine lyase
   EC: 4.4.1.21
   reaction: S-(5-deoxy-D-ribos-5-yl)-L-homocysteine => (S)-4,5-dihydroxypentane-2,3-dione + L-homocysteine (according to UniProt)
   effectors: subject to feedback inhibition [PMID 19258532]
- phrA (BSU_12440): control of sporulation initiation
   product: phosphatase (rapA) inhibitor
- phrC (BSU_03780): control of ComA activity
   product: phosphatase (RapC) regulator / competence and sporulation stimulating factor (CSF)
   reaction: binds to rapC, this results in the inability of rapC to interact with comA [PMID 12950917]
- phrE (BSU_25840): control of sporulation initiation
   product: phosphatase (RapE) regulator
- phrF (BSU_37470): control of ComA activity
   product: phosphatase (RapF) regulator
   reaction: binds to rapF, this results in the inability of rapF to interact with comA [PMID 15968044]
- phrG (BSU_40310): control of DegU activity
   product: phosphatase (RapG) regulator
   reaction: binds to rapG, this results in the inability of rapG to interact with degU [PMID 12950930]
- phrH (BSU_06839): control of sporulation initiation
   product: secreted regulator of the activity of phosphatase rapH
   localization: secreted as hexapeptide TDRNTT [PMID 21908671], uptake by the (oppD-oppF)-(oppB-oppC)-oppA ABC transporter [PMID 21908671]
- phrI (BSU_05020): control of the transfer of the mobile genetic element ICEBs1
   product: phosphatase (RapI) regulator
   reaction: binds rapI and inhibits its activity, this results in contiuned repression of the genes for the transfer of the mobile genetic element ICEBs1 by immR [PMID 17511812]
- phrK (BSU_18920): control of comA activity
   product: phosphatase (rapK) regulator
   reaction: inhibits rapK activity [PMID 16816200]
- rapA (BSU_12430): control of sporulation initiation
   product: response regulator aspartate phosphatase
- rapC (BSU_03770): control of comA activity
   product: response regulator aspartate phosphatase
   reaction: control of comA activity [PMID 12950917]
   effectors: binding of phrC to rapC prevents it from binding comA [PMID 12950917]
- rapD (BSU_36380): control of comA-dependent gene expression
   product: response regulator aspartate phosphatase
   reaction: control of comA-dependent gene expression [PMID 17227471]
- rapE (BSU_25830): control of sporulation initiation
   product: response regulator aspartate phosphatase
- rapF (BSU_37460): control of comA activity
   product: response regulator aspartate phosphatase
   reaction: control of comA activity [PMID 15968044]
   effectors: binding of phrF to rapF results in a conformational change of rapF and prevents it from binding comA [PMID 15968044, 22215984]
- rapG (BSU_40300): control of degU activity
   product: response regulator aspartate phosphatase
   reaction: control of degU activity [PMID 12950930]
   effectors: binding of phrG to rapG prevents it from binding degU [PMID 12950930]
- rapH (BSU_06830): control of sporulation initiation and comA activity
   product: response regulator aspartate phosphatase
   reaction: binds to and thereby inhibits comA activity [PMID 17581123]; RapH dephosphorylates spo0F-P and thereby controls the phosphorelay [PMID 17581123]; in addition to dephosphorylating spo0F, RapH can antagonize sporulation by sterically blocking phosphoryl transfer to and from spo0F  [PMID 21346797]
   effectors: interaction with phrH inhibits dephosphorylation of spo0F and sequestration of comA by rapH [PMID 21908671]
- rapI (BSU_05010): control of transfer of the mobile genetic element ICEBs1
   product: response regulator aspartate phosphatase
   reaction: binds ImmR and inhibits its activity, this results in induction of the genes for the transfer of the mobile genetic element ICEBs1 [PMID 17511812]
   effectors: binding of phrI indicates that neighbour cells do already contain the genetic element ICEBs1, this results in inactivation of RapI [PMID 17511812]
- rapK (BSU_18910): control of comA activity
   product: response regulator aspartate phosphatase
   reaction: control of comA activity [PMID 16816200]
   effectors: binding of phrK inhibits RapK activity [PMID 16816200]

The category is: Quorum sensing

Parent categories: Information processing > Regulation of gene expression
